MNXR202966: reaction in the MetaNetX namespace

Reaction: glycocholate (MNXM1371202) + an L-alpha-amino acid (MNXM381) = an N-choloyl-L-alpha-amino acid (MNXM1561354) + glycine (MNXM29)
Not balanced or not checked.
Compounds:
- glycocholate (MNXM1371202; chebi:29746), C26H42NO6, charge -1, SMILES C[C@H](CCC(=O)NCC(=O)[O-])[C@H]1CC[C@H]2[C@@H]3[C@H](O)C[C@@H]4C[C@H](O)CC[C@]4(C)[C@H]3C[C@H](O)[C@]12C
- an L-alpha-amino acid (MNXM381; chebi:59869), C2H4NO2*, charge 0, SMILES [*][C@H]([NH3+])C(=O)[O-]
- an N-choloyl-L-alpha-amino acid (MNXM1561354; chebi:229709), C26H41NO6*, charge -1, SMILES [*][C@H](NC(=O)CC[C@@H](C)[C@H]1CC[C@H]2[C@@H]3[C@H](O)C[C@@H]4C[C@H](O)CC[C@]4(C)[C@H]3C[C@H](O)[C@]12C)C(=O)[O-]
- glycine (MNXM29; chebi:57305), C2H5NO2, charge 0, SMILES [NH3+]CC(=O)[O-]

The same reaction in each source database:
- Rhea 79095: glycocholate + an L-alpha-amino acid = an N-choloyl-L-alpha-amino acid + glycine
